microRNA: hsa-miR-1260b
Species: Mus musculus
Database: miRTarBase
Content: experimentally tested microRNA to target interactions; genes are those of the organism named

Weak evidence from HITS-CLIP聽, PMID 24038734 (1):
Map4
